L-dihydrostreptose (cpd23135) in ModelSEED biochemistry

formula C6H12O5, charge 0, mass 164.0; SMILES C[C@@H]1O[C@H](O)[C@H](O)[C@@]1(O)CO; InChIKey VSTCLKQQGTYAAZ-OMMKOOBNSA-N

MetaCyc CPD-11899

Formed in:
- H2O [inside] + ATP [inside] + L-dihydrostreptose [outside] => ADP [inside] + Phosphate [inside] + H+ [inside] + L-dihydrostreptose [inside] (rxn18385, EC 3.6.3.17)